AMP biosynthesis via de novo pathway in Stutzerimonas stutzeri (Pseudomonas stutzeri)

Class: Purine metabolism

Sub-pathway: AMP from IMP
Step 1 of 2: Adenylosuccinate synthetase, gene purA, UniProt O30549, EC 6.3.4.4
  IMP + L-aspartate + GTP = N(6)-(1,2-dicarboxyethyl)-AMP + GDP + phosphate + 2 H(+) [RHEA:15753]
  Cofactors: Mg(2+)
  Location: Cytoplasm
  Function: Plays an important role in the de novo pathway of purine nucleotide biosynthesis. Catalyzes the first committed step in the biosynthesis of AMP from IMP.
  Evidence for the pathway: by sequence model
